prepatellamide A containing thiazole residues (cpd47708) in ModelSEED biochemistry

formula C35H50N8O6S2, charge 0, mass 742.95; SMILES CC[C@H](C)[C@@H]1NC(=O)c2csc(n2)[C@H](C(C)C)NC(=O)[C@H]2N=C(O[C@@H]2C)[C@H]([C@@H](C)CC)NC(=O)c2csc(n2)[C@H](C(C)C)NC(=O)[C@@H]2COC1=N2; InChIKey ZGJIVWQOEHQWLW-MDQAYTGDSA-N

MetaCyc CPD-22792

Formed in:
- 2 O2 + prepatellamide A containing thiazoline residues => 2 H2O2 + prepatellamide A containing thiazole residues (rxn59968)
Consumed in:
- prepatellamide A containing thiazole residues <=> Patellamide A (rxn59462)